A drug group

## Class
  Antibacterial
  DG01710  beta-Lactam antibiotic
  DG01714  Cephalosporin skeleton group
  DG01488  Cephem
  DG01775  Second-generation cephalosporin

Name of this drug group: Cefotiam
KEGG drug group DG00563

## Members
  D07648  Cefotiam (INN)
  D01415  Cefotiam hexetil hydrochloride (JP18)
  D01819  Cefotiam hydrochloride (JP18/USP)  <JP>

## Comment
  ATC code: J01DC07
